Sulfur metabolism in Streptomyces coelicolor A3(2)
Subsystem of Sco-GEM, a genome-scale metabolic model of Streptomyces coelicolor A3(2). It holds 3 reactions and 4 genes.
The model file names no subsystems; reactions are grouped by the subsystem or pathway that their identifiers have in BiGG, VMH, KEGG or MetaCyc, so a group may be only a fragment of its pathway.

reaction | equation | compartment | EC | gene rule | PMID
IGAMD: 1L-myo-inositol 2-Acetamido-2-deoxy-D-glucopyranoside deacetylase | H2O + 1-O-[2-(Acetylamino)-2-deoxy-alpha-D-glucopyranosyl]-D-myo-Inositol <=> Acetate + 1-O-(2-Amino-2-deoxy-alpha-D-glucopyranosyl)-1D-myo-inositol | cytoplasm | 3.5.1.103 | SC9E12.11 or 2SCK31.27 | 16554727
MSHS: mycothiol synthase | Acetyl-CoA + 1-O-[2-(L-Cysteinamido)-2-deoxy-alpha-D-glucopyranosyl]-1D-myo-inositol <=> CoA + mycothiol (reduced) | cytoplasm | 2.3.1.189 | SCD84.18c | 16554727
SULRi: sulfite reductase (NADPH2) | 5 H+ + 3 NADPH + Sulfite => 3 H2O + Hydrogen sulfide + 3 NADP+ | cytoplasm | 1.8.1.2 | SCBAC1A6.26c | -

Genes: SC9E12.11, 2SCK31.27, SCD84.18c, SCBAC1A6.26c